Text mining of the figure suggests these Homo sapiens genes: BAD, CASP7, AKT2, CASP8, CASP14, CASP3, CASP9, AKT1, CASP10, CASP12, CASP1, EIF2AK3, CASP5, AKT3, CASP4, CASP6, CASP2

Caption: During infection and entry of parasite inside host macrophages; parasite induces UPR in host which is mediated via phosphorylation of host PERK. PERK phosphorylation in turn activates the Akt pathway by inducing phosphorylation of Akt molecule, BAD protein phosphorylation and checks the release of mitochondrial cytochrome-C. Low level of released cytochrome-C fails to activate the caspase-3 enzymes as a result decreased DNA fragmentation, hence no/delayed apoptotic induction of host. Simultaneously, PERK phosphorylation also induces the transcription of anti-apoptotic class of proteins (cIAP1 & 2) which resist against apoptotic induction. However, inhibition of infection induced host PERK phosphorylation fails to activate this pathway and fates the host macrophage towards apoptosis. Also, PERK phosphorylation mediated UPR have a significant role in maintaining oxidative balance so parasite induced UPR might have a role in neutralizing host generated oxidative burst hence contributing to survival of Leishmania.
Paper: Leishmania donovani induced Unfolded Protein Response delays host cell apoptosis in PERK dependent manner. Kumar Abhishek, et al. PLoS Negl Trop Dis. 2018 Jul;12(7):e0006646. PMC6081962, Fig 10
Pathway figure: Leishmania donovani induced Unfolded Protein Response delays host cell apoptosis in PERK dependent manner
